solute carrier family 7 (cationic amino acid transporter), member 3
KEGG ortholog K13865
Symbol: SLC7A3, ATRC3

Functional classification:
- KEGG Orthology (KO) > Brite Hierarchies > Protein families: signaling and cellular processes > Transporters
- Transporters > Solute carrier family (SLC) > SLC7: Cationic amino acid transporter/glycoprotein-associated

Genes in model organisms:
- Homo sapiens (human): SLC7A3
- Mus musculus (house mouse): Slc7a3, AU018091
- Drosophila melanogaster (fruit fly): slif
- Rattus norvegicus (rat): Slc7a3l1, Slc7a3
- Danio rerio (zebrafish): slc7a3b, slc7a3a

Cross-references:
- TC: 2.A.3.3.5 2.A.3.3.10

References:
- Vekony N et al. Human cationic amino acid transporter hCAT-3 is preferentially expressed in peripheral tissues. Biochemistry 40:12387-94 (2001) doi:10.1021/bi011345c
